XIST (X (inactive)-specific transcript (non-protein coding))
Signalling relations curated in SPIKE. Organism: Homo sapiens.

- Interacts with: PRC2 (IP) [PMID 20068231]